Impact of the environment on NK cells: Phytoncide model
Comprehensive snapshots of natural killer cells functions, signaling, molecular mechanisms and clinical utilization. Sumei Chen, et al. Signal Transduct Target Ther. 2024;9(NA). PMC11544004, F9

Impact of the environment on NK cells: Phytoncide model. From the pine beetle to humans, a response to xenobiotics via the xenobiotic response element is mediated by the Aryl hydrocarbon receptor, which is induced by natural compounds and environmental pollutants that bind and activate AhR. Endogenous compound FICZ derived from Tryptophan metabolism can bind AhR with high affinity and trigger the expression of phase I enzymes, IDO, TDO, and IL-22 with wide-ranging physiological effects. AhR activation by FICZ affects NK cytolytic activity, and migration to tumors, with possibly a shift in Tryptophan metabolism by the microbiome from the Kynurenine pathway, which mainly degrades tryptophan in the liver by TDO, and IDO, to the beneficial 5-HT pathway by TPH, in the gut and brain and the Indole pathway catalyzed by the gut microbiota to generate indoles such FICZ which reinforces this signaling loop and enhances cancer control

Automatic matches of the figure's words to Homo sapiens gene names (unchecked): AHR, ARNT, IFNG, CYP1A1, CYP1B1, IDO1, AHRR, TPH1, ASB2
